Automatic matches of the figure's words to Homo sapiens gene names (unchecked): MLXIPL, RXRG, SREBF1, RXRA, SLC2A2, RXRB, MLX

Caption: In this issue, Denechaud et al. () describe a series of studies that strongly challenge a recent report by Mitro et al. () suggesting that LXRα/β has a direct glucose-sensing function in liver. Denechaud et al. provide strong evidence for ChREBP, not the LXRs, in mediating the effect of glucose on genes in the liver (). The regulation of hepatic lipogenesis involves several transcriptional regulatory networks. Three transcription factors, ChREBP, LXRα/β, and SREBP-1c, contribute to this regulation, but in an often incestuous manner. For instance, LXRα/β has been found to regulate the transcription of both ChREBP and SREBP-1c. ChREBP, LXRα/β, and SREBP-1c bind to ChOREs, LXR response elements (LXREs), and sterol response elements (SREs), respectively. Moreover, DNA binding by ChREBP and LXRα/β requires heterodimerization with Max-like protein (Mlx) and retinoid X receptor (RXR), respectively. Genes that regulate hepatic lipogenesis have been found to contain 1 or more ChOREs, LXREs, and/or SREs. Some genes, such as for FAS, are regulated by all 3 transcription factors. The authors demonstrate that glucose flux is necessary for regulation of hepatic genes by glucose and that phosphorylation of ChREBP at Ser196 is reciprocally regulated by glucose flux. ChREBP is located in the cytoplasm under low plasma glucose concentration due to the phosphorylation of Ser196. As the plasma glucose level rises, glucose enters hepatocytes and is rapidly equilibrated due to the low-Km glucose transporter GLUT2. Glucose phosphorylation is then initiated by GK, leading to the formation of xyulose-5-phosphate (X-5-P) by the hexose monophosphate shunt pathway. Increased xyulose-5-phosphate in turn appears to cause dephosphorylation of Ser196 on ChREBP (probably through activation of PP2A), thereby allowing ChREBP to enter the nucleus and affect gene expression. Insulin appears to affect hepatic lipogenesis principally by increasing transcription of both ChREBP and SREBP-1c.
Paper: Hepatic glucose sensing: does flux matter?. Masakazu Shiota, et al. J Clin Invest. 2008 Mar 3;118(3):841-844. PMC2248806, Figure 1
Pathway figure: Hepatic glucose sensing: does flux matter?
